Curated chemical-gene interactions, Comparative Toxicogenomics Database
Organism: Bos taurus

Interactions in context:
- the compound promotes the reaction [[[LPO protein co-treated with Hydrogen Peroxide] results in increased oxidation of Acrylonitrile] which results in increased chemical synthesis of Cyanides] (PMID 19825401)

Effects on cell and tissue processes:
- the compound inhibits the reaction [Hypochlorous Acid results in increased heme B catabolic process] (PMID 26051522)
- the compound inhibits the reaction [sodium bisulfide results in increased necrotic cell death], in Pulmonary Artery, Endothelial Cells, Cells, Cultured (PMID 29088535)
- the compound inhibits the reaction [Hypochlorous Acid results in increased negative regulation of peroxidase activity] (PMID 26051522)

Compound: Sodium Nitrite (MeSH D012977)
